Lipids
Danio rerio, Comparative Toxicogenomics Database, MeSH D008055

Interactions in context:
- danggui-shaoyao-san inhibits the reaction [Lipids results in decreased expression of ABCA1A mRNA] (PMID 37852100)
- danggui-shaoyao-san inhibits the reaction [Lipids results in decreased expression of ABCA1A protein] (PMID 37852100)
- danggui-shaoyao-san inhibits the reaction [Lipids results in decreased expression of CYP7A1 mRNA] (PMID 37852100)
- danggui-shaoyao-san inhibits the reaction [Lipids results in increased expression of HMGCRA mRNA] (PMID 37852100)
- danggui-shaoyao-san inhibits the reaction [Lipids results in decreased expression of PPARA mRNA] (PMID 37852100)
- danggui-shaoyao-san inhibits the reaction [Lipids results in decreased expression of PPARG mRNA] (PMID 37852100)
- danggui-shaoyao-san inhibits the reaction [Lipids results in decreased expression of PPARG protein] (PMID 37852100)
- danggui-shaoyao-san inhibits the reaction [Lipids results in decreased expression of SREBF1 mRNA] (PMID 37852100)
- danggui-shaoyao-san inhibits the reaction [Lipids results in decreased expression of SREBF2 mRNA] (PMID 37852100)

Effects on cell and tissue processes:
- [[acetochlor co-treated with Cholesterol, Dietary] affects lipid biosynthetic process] which results in increased abundance of Lipids, in Embryo, Nonmammalian, Torso, Head, Blood Vessels (PMID 39240656)
- danggui-shaoyao-san inhibits the reaction [Lipids results in increased lipid import into cell], in Embryo, Nonmammalian (PMID 37852100)
- [2-methyl-2-(4-(((4-methyl-2-(4-trifluoromethylphenyl)-thiazol-5-ylcarbonyl)amino)methyl)phenoxy)propionic acid affects lipid metabolic process] which results in decreased abundance of Lipids, in Embryo, Nonmammalian (PMID 34302850)
- [4-chloro-N-(2-((5-trifluoromethyl-2-pyridyl)sulfonyl)ethyl)benzamide affects lipid metabolic process] which results in decreased abundance of Lipids, in Embryo, Nonmammalian (PMID 34302850)
- [bisphenol A affects lipid metabolic process] which affects the secretion of Lipids, in Liver, Cell Line (PMID 33993092)
- [bisphenol A affects lipid metabolic process] which results in increased abundance of Lipids, in Embryo, Nonmammalian, Abdomen (PMID 36106391)
- [bisphenol A diglycidyl ether analog affects lipid metabolic process] which affects the secretion of Lipids, in Liver, Cell Line (PMID 33993092)
- [bisphenol F affects lipid metabolic process] which affects the secretion of Lipids, in Liver, Cell Line (PMID 33993092)
- [GW 501516 affects lipid metabolic process] which results in decreased abundance of Lipids, in Embryo, Nonmammalian (PMID 34302850)
- [mefentrifluconazole affects lipid metabolic process] which affects the abundance of Lipids, in Liver (PMID 34999168)
- [perfluorooctanesulfonamide affects lipid metabolic process] which results in increased abundance of Lipids, in Embryo, Nonmammalian, Yolk Sac (PMID 31706782)
- [Rosiglitazone affects lipid metabolic process] which results in increased abundance of Lipids, in Embryo, Nonmammalian (PMID 34302850)
- [T 0070907 affects lipid metabolic process] which results in decreased abundance of Lipids, in Embryo, Nonmammalian (PMID 34302850)
- [Triclosan affects lipid metabolic process] which results in increased abundance of Lipids, in Liver (PMID 32143076)
- danggui-shaoyao-san inhibits the reaction [Lipids results in decreased negative regulation of cholesterol storage], in Embryo, Nonmammalian (PMID 37852100)
- danggui-shaoyao-san inhibits the reaction [Lipids results in decreased negative regulation of high-density lipoprotein particle clearance], in Embryo, Nonmammalian (PMID 37852100)
- danggui-shaoyao-san inhibits the reaction [Lipids results in decreased negative regulation of sequestering of triglyceride], in Embryo, Nonmammalian (PMID 37852100)
- [triphenyl phosphate affects neutral lipid metabolic process] which results in decreased abundance of Lipids, in Embryo, Nonmammalian, Head (PMID 31368501)
- [triphenyl phosphate affects neutral lipid metabolic process] which results in decreased abundance of Lipids, in Embryo, Nonmammalian, Torso (PMID 31368501)
- danggui-shaoyao-san inhibits the reaction [Lipids results in decreased positive regulation of locomotion involved in locomotory behavior], in Embryo, Nonmammalian (PMID 37852100)
- danggui-shaoyao-san inhibits the reaction [Lipids results in decreased positive regulation of low-density lipoprotein particle clearance], in Embryo, Nonmammalian (PMID 37852100)
